General signaling cascades responsible for downstream activation of TLRs
Directing the Immune System with Chemical Structures. Rock J. Mancini, et al. ACS Chem Biol. ;9(5):1075-1085. PMC5674983, F2

General signaling cascades responsible for downstream activation of TLRs. Activation of TLRs activates the NFκB pathway triggering expression and production of inflammatory cytokines and interferons. Activated cells also up-regulate the expression of MHCI/II, CD80/86 and CD40. MyD88 is the predominant adaptor protein between TLR activation and inflammatory cytokines. TRIF is the other major adaptor protein. Many synergies occur through the simultaneous activation of both pathways.
